Regulon: GalR regulon
Organism: Pediococcus pentosaceus ATCC 25745
Source: RegPrecise 3
Regulator type: Transcription factor
Regulation mode: repressor
Size: 8 genes in 5 operons
Method: comparative genomics reconstruction; positions are relative to the first gene's start codon
Biological process: Galactosides utilization; Galactose utilization
Effector: Galactose
Regulator family: LacI
Regulator locus tag: PEPE_0201
Regulog: GalR - Lactobacillaceae

Regulated operons:
- lacL-lacM. Sites: ATAATTTTACTAAAATTTT at -266 (score 6.2); AAATTTTAACTAAAACAAC at -94 (score 5.1). Genes: lacL (PEPE_0205): Beta-galactosidase large subunit (EC 3.2.1.23); lacM (PEPE_0204): Beta-galactosidase small subunit (EC 3.2.1.23).
- galR. Site: CAAAATTTTGTAAAAATAT at -177 (score 5.2). Genes: galR (PEPE_0201): Galactose utilization transcriptional regulator GalR, LacI family.
- galM. Site: TTATTTTAACTAAAATATT at -89 (score 5.4). Genes: galM (PEPE_0202): Aldose 1-epimerase (EC 5.1.3.3).
- galK-galE-galT. Sites: AAAATTTAACCAAAATTAA at -193 (score 5.2); AAAATTTTAGTAAAATTAT at -33 (score 6.3). Genes: galK (PEPE_0206): Galactokinase (EC 2.7.1.6); galE (PEPE_0207): UDP-glucose 4-epimerase (EC 5.1.3.2); galT (PEPE_0208): Galactose-1-phosphate uridylyltransferase (EC 2.7.7.10).
- lacS2. Sites: ACTAATTTACTAAAATAAT at -108 (score 5.1); CAAATTTTACTAAAAAACA at -85 (score 5.6). Genes: lacS2 (PEPE_0203): Lactose and galactose permease, GPH translocator family.
